MNXR161097: Phospholipid: diacylglycerol acyltransferase (20:5(5Z,8Z,11Z,14Z,17Z)/20:5(5Z,8Z,11Z,14Z,17Z)/20:4(5Z,8Z,11Z,14Z))

Reaction: 1,2-Diacyl-sn-glycerol(20:5(5Z,8Z,11Z,14Z,17Z)/20:5(5Z,8Z,11Z,14Z,17Z)) + Phosphatidylethanolamine(20:5(5Z,8Z,11Z,14Z,17Z)/20:4(5Z,8Z,11Z,14Z)) = 1-20:5(5Z,8Z,11Z,14Z,17Z)-2-lysophosphatidylethanolamine + Triacylglycerol (20:5(5Z,8Z,11Z,14Z,17Z)/20:5(5Z,8Z,11Z,14Z,17Z)/20:4(5Z,8Z,11Z,14Z))
Not balanced or not checked.
Compounds:
- 1,2-Diacyl-sn-glycerol(20:5(5Z,8Z,11Z,14Z,17Z)/20:5(5Z,8Z,11Z,14Z,17Z)) (MNXM1091561; biggM:12dgr205n3)
- Phosphatidylethanolamine(20:5(5Z,8Z,11Z,14Z,17Z)/20:4(5Z,8Z,11Z,14Z)) (MNXM1093907; biggM:pe205n3204n6)
- 1-20:5(5Z,8Z,11Z,14Z,17Z)-2-lysophosphatidylethanolamine (MNXM1091657; biggM:1agpe205)
- Triacylglycerol (20:5(5Z,8Z,11Z,14Z,17Z)/20:5(5Z,8Z,11Z,14Z,17Z)/20:4(5Z,8Z,11Z,14Z)) (MNXM1094231; biggM:tag205n3205n3204n6)

The same reaction in each source database:
- BiGG PLDAGAT_EPA_EPA_ARA_PE_15_c (Phospholipid: diacylglycerol acyltransferase (20:5(5Z,8Z,11Z,14Z,17Z)/20:5(5Z,8Z,11Z,14Z,17Z)/20:4(5Z,8Z,11Z,14Z))): 1-20:5(5Z,8Z,11Z,14Z,17Z)-2-lysophosphatidylethanolamine + Triacylglycerol (20:5(5Z,8Z,11Z,14Z,17Z)/20:5(5Z,8Z,11Z,14Z,17Z)/20:4(5Z,8Z,11Z,14Z)) = 1,2-Diacyl-sn-glycerol(20:5(5Z,8Z,11Z,14Z,17Z)/20:5(5Z,8Z,11Z,14Z,17Z)) + Phosphatidylethanolamine(20:5(5Z,8Z,11Z,14Z,17Z)/20:4(5Z,8Z,11Z,14Z))
